A pathway in Saccharomyces cerevisiae.

Interactions (the order is not curated; it follows the arrows of the diagram):
1. L-glutamate + (NH₃, ATP) is converted to L-glutamine + (phosphate, ADP, H⁺) (catalysed by GLN1)
2. L-glutamine + 2-oxoglutarate + (NADH, H⁺) is converted to 2 L-glutamate + NAD (catalysed by GLT1)
3. isocitrate + NADP <=> 2-oxoglutarate + (CO₂, NADPH) (catalysed by (IDP3, IDP2, IDP1))
4. 2-oxoglutarate + (NH₃, NADPH, H⁺) is converted to 2 L-glutamate + (NADP, H₂O) (catalysed by (GDH3, GDH1))

Genes and proteins (7): IDP3, IDP2, GDH3, GLT1, GLN1, IDP1, GDH1

Metabolites: NH₃ (ChEBI 28938), isocitrate (ChEBI 15562), NAD (ChEBI 57540), NADP (ChEBI 58349), CO₂ (ChEBI 16526), H₂O (ChEBI 15377), 2-oxoglutarate (ChEBI 16810), ATP (CAS 1927-31-7), NADPH (CAS 53-57-6), 2 L-glutamate (CAS 56-86-0), phosphate (CAS 14265-44-2), NADH (CAS 53-84-9), ADP (CAS 58-64-0), H⁺ (ChEBI 15378), L-glutamine (CAS 56-85-9), L-glutamate (CAS 56-86-0)

This is the pathway: Glutamate biosynthesis superpathway
Organism: Saccharomyces cerevisiae. WikiPathways WP191.
Classified as: classic metabolic pathway; glutamic acid/glutamate biosynthetic pathway

The utilization of ammonia to synthesize glutamate occurs through two pathways in most microorganisms. In the first pathway, glutamate is synthesized through the reductive amination of -ketoglutarate by glutamate dehydrogenase. Two NADPH-dependent glutamate dehydrogenases exist in S. cerevisiae: Gdh1p and Gdh3p. GDH1 is highly expressed when either ethanol or glucose is used as the carbon source, whereas GDH3 is glucose-repressed and induced only in ethanol. The second route of glutamate biosynthesis involves the combined action of glutamine synthetase (Gln1p) and glutamate synthase (Glt1p). In the first step, glutamate reacts with a molecule of ammonia in a reaction catalyzed by Gln1p to form glutamine. In the second, glutamine reacts with -ketoglutarate via Glt1p to form two molecules of glutamate, resulting in a net gain of one for each glutamate molecule that enters the pathway.
Source: yeastgenome.org

References:
- Zhao WN et al. (1996) Expression and gene disruption analysis of the isocitrate dehydrogenase family in yeast. Biochemistry. PMID 8672488
- superpathway of glutamate biosynthesis YeastPathways. URL https://pathway.yeastgenome.org/YEAST/NEW-IMAGE?type=PATHWAY&object=PWY3O-13
- Ljungdahl PO et al. (2012) Regulation of amino acid, nucleotide, and phosphate metabolism in Saccharomyces cerevisiae. Genetics. PMID 22419079
- DeLuna A et al. (2001) NADP-glutamate dehydrogenase isoenzymes of Saccharomyces cerevisiae. Purification, kinetic properties, and physiological roles. J Biol Chem. PMID 11562373